Reaction: 4,4-dimethyl-5alpha-cholesta-8,24-dien-3beta-ol + O2 + NADPH = NADP(+) + 4alpha-hydroxymethyl-4beta-methylzymosterol
Not balanced or not checked.
Compounds:
- 4,4-dimethyl-5alpha-cholesta-8,24-dien-3beta-ol (MNXM37116; chebi:18364), C29H48O, charge 0, SMILES CC(C)=CCC[C@@H](C)[C@H]1CC[C@H]2C3=C(CC[C@]12C)[C@@]1(C)CC[C@H](O)C(C)(C)[C@@H]1CC3
- O2 (MNXM735438; chebi:15379), O2, charge 0, SMILES O=O
- NADPH (MNXM738702; chebi:57783), C21H26N7O17P3, charge -4, SMILES NC(=O)C1=CN([C@@H]2O[C@H](COP(=O)([O-])OP(=O)([O-])OC[C@H]3O[C@@H](N4C=NC5=C4N=CN=C5N)[C@H](OP(=O)([O-])[O-])[C@@H]3O)[C@@H](O)[C@H]2O)C=CC1
- NADP(+) (MNXM5; chebi:58349), C21H25N7O17P3, charge -3, SMILES NC(=O)C1=CC=C[N+]([C@@H]2O[C@H](COP(=O)([O-])OP(=O)([O-])OC[C@H]3O[C@@H](N4C=NC5=C4N=CN=C5N)[C@H](OP(=O)([O-])[O-])[C@@H]3O)[C@@H](O)[C@H]2O)=C1
- 4alpha-hydroxymethyl-4beta-methylzymosterol (MNXM738830; chebi:87289), C29H48O2, charge 0, SMILES CC(C)=CCC[C@@H](C)[C@H]1CC[C@H]2C3=C(CC[C@]12C)[C@@]1(C)CC[C@H](O)[C@@](C)(CO)[C@@H]1CC3

The same reaction in each source database:
- ModelSEED: NADPH + O2 + 14-Demethyllanosterol = NADP + 4alpha-hydroxymethyl-4beta-methyl-5alpha-cholesta-8,24-dien-3beta-ol

Names: RXN66-310-(NADP); reac_1237

Source identifiers: ModelSEED rxn31035
MetaNetX MNXR179598
